Fbxo2 (MGI:MGI:2446216)
GO-CAM causal activity model. Organism: Mus musculus.

Annotated activities:
- Fbxo2 has amyloid-beta binding [PMID 9173930]
- Fbxo2 has carbohydrate binding [PMID 12939278]
- Fbxo2 acts causally upstream of or within ERAD pathway [PMID 15723043]
- Fbxo2 acts causally upstream of or within glycoprotein catabolic process [PMID 15723043]
- Fbxo2 acts causally upstream of or within regulation of protein ubiquitination [PMID 15809437]
- Fbxo2 acts causally upstream of or within ubiquitin-dependent protein catabolic process [PMID 15723043]
- Fbxo2 has obsolete denatured protein binding [PMID 15723043]
- Fbxo2 has protein binding; input Itgb1 [PMID 15723043]
- Fbxo2 has protein binding; input Grin1 [PMID 15809437]
- Fbxo2 has protein binding; input Vcp [PMID 15723043]
Other statements:
- Fbxo2 (located in cytosol) [PMID 15723043]
- Fbxo2 (located in dendritic spine (part of CNS neuron (sensu Vertebrata); part of hippocampus)) [PMID 15809437]